MNXR173726: protoporphyrinogen IX:menaquinone oxidoreductase

Reaction: Protoporphyrin + 3 Menaquinol = protoporphyrinogen IX + 3 menaquinone-2
Mass and charge balanced.
EC numbers: 1.3.5.3 (protoporphyrinogen IX dehydrogenase (quinone))

The same reaction in each source database:
- ModelSEED rxn16331 (protoporphyrinogen IX:menaquinone oxidoreductase; R09489): ProtoporphyrinogenIX + 3 mql7 = Protoporphyrin + 3 Menaquinol
